One subsystem of iNRG857_1313, a genome-scale metabolic model of Escherichia coli O83:H1 str. NRG 857C: 3 reactions and 3 genes.

reaction | equation | compartment | EC | gene rule | PMID
Piperideine dehydrogenase | 2 H2O + NAD+ + Piperideine => 5-Aminopentanoate + H+ + NADH | cytosol | 1.5.1 | garR | -
Glutarate-semialdehyde:NAD+ oxidoreductase | H2O + NAD+ + 5-Oxopentanoate <=> Glutarate + 2 H+ + NADH | cytosol | 1.2.1.20 | gabD | -
Glutaryl-CoA synthetase | ATP + CoA + Glutarate => ADP + Glutaryl-CoA mitochondria + Phosphate | cytosol | 6.2.1.6 | NRG857_03245 | -

Subsystem: Lysine Metabolism